Relations of Homo sapiens RNU6-63P in Comparative Toxicogenomics Database, through Pathway Commons

RNU6-63P is affected by S-(1,2-dichlorovinyl)-L-cysteine [PMID 35811015]; lipopolysaccharide [PMID 35811015].